The DUF350 domain-containing (DUF350) Family (TC 9.B.358)

Transporter Classification Database family. Class 9: Incompletely Characterized Transport Systems; subclass 9.B: Putative transport proteins.

The DUF350 domain-containing (DUF350) Family

This family consists of many integral membrane proteins of 250 to 300 aas with 8 TMSs in a 1 + 2 + 2 + 2 + 1 TMS arrangement, of 4 TMS proteins of half this size with a 1 + 2 + 1 TMS arrangement, and 2 TMS proteins of half this size. They derivse from a variety of bacteria and archaea. Their functions are unknown.